Endogenous_cannabinoid_signaling
Source: PANTHER, through Pathway Commons. Organism: Homo sapiens.
Pathway Commons derived these pairs by rule from the database's reactions. Any PMIDs belong to those reactions, and may not test the pair.

Relations between its molecules:
glutamate(2-) affects GRM1, GRM5.
GTP(4-) affects PLCB1, PLCB2, PLCB3.
endocannabinoid affects CNR1, GNAI1, GNAI3, GNAO1, GNB1, GNB2, GNB3, GNB4, GNG11, GNG3, GNG4, GNG5, GNG7, GNG8, GNGT2.
Each of GNB1, GNB2, GNB3, GNB4, GNG11, GNG3, GNG4, GNG5, GNG7, GNG8, GNGT2 changes the state of CACNA1A, CACNA1B, CACNA1G.
PLCB1 controls production of 2-arachidonoylglycerol [PMID 24076015].
Each of PLCB2, PLCB3 controls production of 2-arachidonoylglycerol.
Found in complexes with one another: CNR1, GNAI1, GNB1, GNG11 [PMID 25733868].
Found in complexes with one another: CNR1, GNAI3, GNB2, GNG3 [PMID 25733868].
Found in complexes with one another: CNR1, GNAO1, GNB3, GNG4 [PMID 25733868].
Found in complexes with one another: CNR1, GNAI1, GNB4, GNG5 [PMID 25733868].
Found in complexes with one another: CNR1, GNAI1, GNB1, GNG7 [PMID 25733868].
Found in complexes with one another: CNR1, GNAI1, GNB1, GNG8 [PMID 25733868].
Found in complexes with one another: CNR1, GNAI1, GNB1, GNGT2 [PMID 14734786].
Found in complexes with one another: GNAI1, GNB2, GNG3 [PMID 25733868].
Found in complexes with one another: GNAI1, GNB3, GNG4 [PMID 14734786, 25733868].
Found in complexes with one another: GNAI3, GNB1, GNG11.
Found in complexes with one another: GNAI3, GNB3, GNG4.
Found in complexes with one another: GNAI3, GNB4, GNG5.
Found in complexes with one another: GNAI3, GNB2, GNG7 [PMID 25733868].
Found in complexes with one another: GNAI3, GNB2, GNG8 [PMID 25733868].
Found in complexes with one another: GNAI3, GNB2, GNGT2.
Found in complexes with one another: GNAO1, GNB1, GNG11.
Found in complexes with one another: GNAO1, GNB2, GNG3.
Found in complexes with one another: GNAO1, GNB4, GNG5.
Found in complexes with one another: GNAO1, GNB3, GNG7 [PMID 25733868].
Found in complexes with one another: GNAO1, GNB3, GNG8 [PMID 25733868].
Found in complexes with one another: GNAO1, GNB3, GNGT2 [PMID 14734786].
Found in complexes with one another: GNB1, GNG3 [PMID 25733868].
Found in complexes with one another: GNB1, GNG4 [PMID 25733868].
Found in complexes with one another: GNB1, GNG5 [PMID 25733868].
Found in complexes with one another: GNB2, GNG11 [PMID 25733868].
Found in complexes with one another: GNB2, GNG4 [PMID 25733868].
Found in complexes with one another: GNB2, GNG5 [PMID 25733868].
Found in complexes with one another: GNB3, GNG11 [PMID 25733868].
Found in complexes with one another: GNB3, GNG3 [PMID 25733868].
Found in complexes with one another: GNB3, GNG5 [PMID 25733868].
Found in complexes with one another: GNB4, GNG11 [PMID 25733868].
Found in complexes with one another: GNB4, GNG3 [PMID 25733868].
Found in complexes with one another: GNB4, GNG4 [PMID 25733868].
Found in complexes with one another: GNB4, GNG7 [PMID 25733868].
Found in complexes with one another: GNB4, GNG8 [PMID 25733868].
Found in complexes with one another: GNB4, GNGT2.

Genes (23): CACNA1A, CACNA1B, CACNA1G, CNR1, GNAI1, GNAI3, GNAO1, GNB1, GNB2, GNB3, GNB4, GNG11, GNG3, GNG4, GNG5, GNG7, GNG8, GNGT2, GRM1, GRM5, PLCB1, PLCB2, PLCB3
Small molecules (4): 2-arachidonoylglycerol; GTP(4-); endocannabinoid; glutamate(2-)